Organism: Syntrophotalea carbinolica (strain DSM 2380 / NBRC 103641 / GraBd1) (Pelobacter carbinolicus)

Member: Lipoprotein signal peptidase, gene lspA (Pcar_2454), UniProt Q3A1R4, EC 3.4.23.36
  Release of signal peptides from bacterial membrane prolipoproteins. Hydrolyzes -Xaa-Yaa-Zaa-|-(S,diacylglyceryl)Cys-, in which Xaa is hydrophobic (preferably Leu), and Yaa (Ala or Ser) and Zaa (Gly or Ala) have small, neutral side chains.
  Location: Cell inner membrane; Multi-pass membrane protein
  Evidence for the pathway: by sequence model

Pathway: lipoprotein biosynthesis (signal peptide cleavage) (protein modification) in Syntrophotalea carbinolica (strain DSM 2380 / NBRC 103641 / GraBd1) (Pelobacter carbinolicus).
